Data on one enzyme class from the literature (BRENDA)
Reaction: ATP + pseudouridine = ADP + pseudouridine 5'-phosphate
Natural substrates and products in Escherichia coli: ATP + pseudouridine -> ADP + pseudouridine-5'-monophosphate (involved in utilization of pseudouridine as pyrimidine source by E. coli pyrimidine auxotrophs) [Solomon 1971]; ATP + pseudouridine -> ADP + pseudouridine 5'-phosphate (two enzymes are involved in the metabolism of pseudouridine in uropathogenic Escherichia coli, the principal agent of urinary tract infections in humans. The first enzyme, coded by the gene yeiC, specifically phosphorylates pseudouridine to pseudouridine 5'-phosphate. yeiC- mutants are unable to metabolize pseudouridine, in contrast to wild-type Escherichia coli UTI89. The second enzyme, encoded by the gene yeiN (EC 4.2.1.70) belonging to the same operon as yeiC, catalyzes the conversion of pseudouridine 5'-phosphate to uracil and ribose 5-phosphate in a divalent cation-dependent manner) [Preumont 2008]
Substrates and products in Escherichia coli: ATP + pseudouridine -> ADP + pseudouridine-5'-monophosphate (product: i.e. pseudouridylate) [Solomon 1971]; ATP + pseudouridine -> ADP + pseudouridine 5'-monophosphate [Preumont 2008]; ATP + pseudouridine -> ADP + pseudouridine 5'-phosphate [Preumont 2008]; no activity with: uridine, adenosine, guanosine, or cytidine [Preumont 2008]
Metals and ions in Escherichia coli: K+ (requirement) [Solomon 1971]; Mg2+ (requirement) [Solomon 1971]; Li+, Na+ are ineffective [Solomon 1971]; NH4+ (can partially substitute for K+) [Solomon 1971]; Mg2+ (required) [Preumont 2008]; Mg2+ (enzyme is dependent on the presence of Mg2+) [Preumont 2008]
KM in Escherichia coli: 0.18 mM for pseudouridine (pH 7.0) [Solomon 1971]; 2.9 mM for ATP (pH 7.0, 37°C) [Solomon 1971]; 3.3 mM for K+ (pH 7.0, 37°C) [Solomon 1971]; 40 mM for NH4+ (pH 7.0, 37°C) [Solomon 1971]; 0.12 mM for pseudouridine (pH 7.1, 30°C) [Preumont 2008]; 0.33 mM for ATP (pH 7.1, 30°C) [Preumont 2008]
Variants in Escherichia coli: mutants lacking YeiC activity are unable to metabolize pseudouridine [Preumont 2008]
pH optimum in Escherichia coli: 7 [Solomon 1971]
Temperature optimum in Escherichia coli: 37 °C (assay at) [Solomon 1971]
Purification in Escherichia coli: ammonium sulfate, partially purified [Solomon 1971]
Natural substrates and products in Arabidopsis thaliana: ATP + pseudouridine -> ADP + pseudouridine 5'-phosphate [Chen 2020]
Substrates and products in Arabidopsis thaliana: no activity with adenosine, guanosine, inosine, cytidine, uridine and thymidine [Chen 2020]
Metals and ions in Arabidopsis thaliana: Mg2+ (2 mM used in assay conditions) [Chen 2020]
KM in Arabidopsis thaliana: 0.0044 mM for pseudouridine (at pH 7.5 and 30°C) [Chen 2020]
kcat in Arabidopsis thaliana: 0.23 s-1 for pseudouridine (at pH 7.5 and 30°C) [Chen 2020]
kcat/KM in Arabidopsis thaliana: 52.3 mM-1 s-1 for pseudouridine (at pH 7.5 and 30°C) [Chen 2020]
Localisation in Arabidopsis thaliana: peroxisome [Chen 2020]
Subunits in Arabidopsis thaliana: x * 41000, Strep-tagged enzyme, SDS-PAGE [Chen 2020]
Cloning in Arabidopsis thaliana: expressed in Nicotiana benthamiana leaves [Chen 2020]
Purification in Arabidopsis thaliana: strep-tactin affinity column chromatography [Chen 2020]
Natural substrates and products in Escherichia coli Bu-: ATP + pseudouridine -> ADP + pseudouridine-5'-monophosphate (involved in utilization of pseudouridine as pyrimidine source by E. coli pyrimidine auxotrophs) [Solomon 1971]
Substrates and products in Escherichia coli Bu-: ATP + pseudouridine -> ADP + pseudouridine-5'-monophosphate (product: i.e. pseudouridylate) [Solomon 1971]

Enzyme: EC 2.7.1.83: pseudouridine kinase.
Class: Transferases > Transferring phosphorus-containing groups > Phosphotransferases with an alcohol group as acceptor
Synonyms: kinase, pseudouridine (phosphorylating), YeiC
KEGG pathways: Pyrimidine metabolism
MetaCyc pathways: pseudouridine degradation
Protein in Escherichia coli: and B5Ru [Solomon 1971]; psuK (P30235) (psuK (P30235): strain UTI89) [Preumont 2008]
Names used in Escherichia coli: YeiC [Preumont 2008]
Protein in Arabidopsis thaliana: studied in [Chen 2020]
Names used in Arabidopsis thaliana: PUKI [Chen 2020]
Protein in Escherichia coli Bu-: and B5Ru [Solomon 1971]

References:
[Solomon 1971] Solomon, L.R.; Breitmann, T.R. Pseudouridine kinase of Escherichia coli: a new enzyme (1971), Biochem. Biophys. Res. Commun., 44, 299-304.
[Preumont 2008] Preumont, A.; Snoussi, K.; Stroobant, V.; Collet, J.F.; Van Schaftingen, E. Molecular identification of pseudouridine-metabolizing enzymes (2008), J. Biol. Chem., 283, 25238-25246.
[Chen 2020] Chen, M.; Witte, C.P. A kinase and a glycosylase catabolize pseudouridine in the peroxisome to prevent toxic pseudouridine monophosphate accumulation (2020), Plant Cell, 32, 722-739 .